MNXR106812: D-fructose 6-phosphate:D-glyceraldehyde-3-phosphate glycolaldehyde transferase

Reaction: beta-D-fructose 6-phosphate + D-glyceraldehyde 3-phosphate = D-xylulose 5-phosphate + D-erythrose 4-phosphate
Mass and charge balanced.
Compounds:
- beta-D-fructose 6-phosphate (MNXM1107898; chebi:57634), C6H11O9P, charge -2, SMILES O=P([O-])([O-])OC[C@H]1O[C@](O)(CO)[C@@H](O)[C@@H]1O
- D-glyceraldehyde 3-phosphate (MNXM1372045; chebi:59776), C3H5O6P, charge -2, SMILES O=C[C@H](O)COP(=O)([O-])[O-]
- D-xylulose 5-phosphate (MNXM186; chebi:57737), C5H9O8P, charge -2, SMILES O=C(CO)[C@@H](O)[C@H](O)COP(=O)([O-])[O-]
- D-erythrose 4-phosphate (MNXM258; chebi:16897), C4H7O7P, charge -2, SMILES O=C[C@H](O)[C@H](O)COP(=O)([O-])[O-]
EC numbers: 2.2.1.1 (transketolase)

The same reaction in each source database:
- KEGG R01067 (D-fructose 6-phosphate:D-glyceraldehyde-3-phosphate glycolaldehyde transferase): D-Fructose 6-phosphate + D-Glyceraldehyde 3-phosphate <=> D-Erythrose 4-phosphate + D-Xylulose 5-phosphate
- KEGG R01830 (beta-D-fructose 6-phosphate:D-glyceraldehyde-3-phosphate glycolaldehyde transferase): beta-D-Fructose 6-phosphate + D-Glyceraldehyde 3-phosphate <=> D-Erythrose 4-phosphate + D-Xylulose 5-phosphate
- MetaCyc 2TRANSKETO-RXN: D-erythrose 4-phosphate + D-xylulose 5-phosphate <=> beta-D-fructofuranose 6-phosphate + D-glyceraldehyde 3-phosphate
- Rhea 27626: D-erythrose 4-phosphate + D-xylulose 5-phosphate = beta-D-fructose 6-phosphate + D-glyceraldehyde 3-phosphate
- ModelSEED rxn00785 (D-Fructose 6-phosphate:D-glyceraldehyde-3-phosphate glycolaldehyde transferase; D-Fructose 6-phosphate:D-glyceraldehyde-3-phosphate glycolaldehyde; R01067; beta-D-Fructose 6-phosphate:D-glyceraldehyde-3-phosphate; glycolaldehyde transferase; transketolase; transketolase (erythrose-4p); transketolase, putative): D-fructose-6-phosphate + Glyceraldehyde3-phosphate = D-Xylulose5-phosphate + D-Erythrose4-phosphate
- ModelSEED rxn15271 (beta-D-Fructose 6-phosphate:D-glyceraldehyde-3-phosphate glycolaldehyde transferase; D-Fructose 6-phosphate:D-glyceraldehyde-3-phosphate glycolaldehyde transferase; R01830): Glyceraldehyde3-phosphate + beta-D-Fructose 6-phosphate = D-Xylulose5-phosphate + D-Erythrose4-phosphate
- ModelSEED rxn27536 (D-Fructose 6-phosphate:D-glyceraldehyde-3-phosphate glycolaldehyde transferase; 2TRANSKETO-RXN.d; beta-D-Fructose 6-phosphate:D-glyceraldehyde-3-phosphate glycolaldehyde transferase): D-Xylulose5-phosphate + D-Erythrose4-phosphate = Glyceraldehyde3-phosphate + beta-D-Fructose 6-phosphate
- ModelSEED rxn31366 (transketolase, putative; D-Fructose 6-phosphate:D-glyceraldehyde-3-phosphate glycolaldehyde; D-Fructose 6-phosphate:D-glyceraldehyde-3-phosphate glycolaldehyde transferase; R_R01067_p; beta-D-Fructose 6-phosphate:D-glyceraldehyde-3-phosphate; glycolaldehyde transferase; transketolase; transketolase (erythrose-4p)): D-fructose-6-phosphate + Glyceraldehyde3-phosphate = D-Xylulose5-phosphate + D-Erythrose4-phosphate
